# 2-Oxopropyl-CoM
KEGG compound C11497
Also called: 2-(2-Oxopropylthio)ethanesulfonate

## Properties
Formula: C5H10O4S2
Exact mass: 198.0021
Mol weight: 198.27

## Reactions
(R)-2-Hydroxypropyl-CoM + NAD+ <=> 2-Oxopropyl-CoM + NADH + H+ (R05689, EC 1.1.1.268)
(S)-2-Hydroxypropyl-CoM + NAD+ <=> 2-Oxopropyl-CoM + NADH + H+ (R05690, EC 1.1.1.269)
Coenzyme M + Acetoacetate + NADP+ <=> 2-Oxopropyl-CoM + CO2 + NADPH + H+ (R05713, EC 1.8.1.5)

## Cross-references
PubChem: 13667
PDB-CCD: KPC[PDBj]
NIKKAJI: J1.339.712K
